Drug: Clopenthixol (USAN)
KEGG drug D02613

[Properties]
* Formula: C22H25ClN2OS
* Exact mass: 400.1376
* Mol weight: 400.96

[Efficacy]
* Antipsychotic, Dopamine receptor antagonist

[Targets]
* DRD1
* DRD2

[Pathways of the targets]
* Neuroactive ligand-receptor interaction (hsa04080)
* Dopaminergic synapse (hsa04728)

[Class]
* Neuropsychiatric agent
* DG01478  Dopamine antagonist

[Classification]
* Anatomical Therapeutic Chemical (ATC) classification > N NERVOUS SYSTEM > N05 PSYCHOLEPTICS > N05A ANTIPSYCHOTICS > N05AF Thioxanthene derivatives > N05AF02 Clopenthixol
* Drug groups > Neuropsychiatric agent > DG01478  Dopamine antagonist
* Target-based classification of drugs > G Protein-coupled receptors > Rhodopsin family > Dopamine > DRD1
* Target-based classification of drugs > G Protein-coupled receptors > Rhodopsin family > Dopamine > DRD2

[Comment]
* Thioxanthene derivative
* ATC code: N05AF02

[Cross-references]
* CAS: 982-24-1
* PubChem: 17396783
* LigandBox: D02613
* NIKKAJI: J9.475G
